Caption: Schematic diagram summarizing the proposed mechanism of ADPE action on MDA-MB-231 cells. Bioactive components from ADPE arrest G2/M and S phase checkpoints and induce apoptosis by upregulation of p53, Bax and cleaved caspase-3, thereby leading to downregulation of Bcl-2 family proteins and AKT/mTOR pathway.
Paper: Phytochemicals from Ajwa dates pulp extract induce apoptosis in human triple-negative breast cancer by inhibiting AKT/mTOR pathway and modulating Bcl-2 family proteins. Mohsin Ali Khan, et al. Sci Rep. 2021;11:10322. PMC8121835, F7
Pathway figure: Phytochemicals from Ajwa dates pulp extract induce apoptosis in human triple-negative breast cancer by inhibiting AKT/mTOR pathway and modulating Bcl-2 family proteins
